MNXR151953: cyanophycin synthase (L-arginine-adding)

Reaction: ATP (MNXM3) + [L-Asp(4-L-Arg)]n-L-Asp (MNXM726767) + L-arginine (MNXM739527) = ADP (MNXM40333) + [L-Asp(4-L-Arg)]n+1 (MNXM726273) + phosphate (MNXM9)
Not balanced or not checked.
Compounds:
- ATP (MNXM3; chebi:30616), C10H12N5O13P3, charge -4, SMILES NC1=NC=NC2=C1N=CN2[C@@H]1O[C@H](COP(=O)([O-])OP(=O)([O-])OP(=O)([O-])[O-])[C@@H](O)[C@H]1O
- [L-Asp(4-L-Arg)]n-L-Asp (MNXM726767; sabiorkM:28812)
- L-arginine (MNXM739527; chebi:32682), C6H15N4O2, charge 1, SMILES NC(=[NH2+])NCCC[C@H]([NH3+])C(=O)[O-]
- ADP (MNXM40333; chebi:456216), C10H12N5O10P2, charge -3, SMILES NC1=NC=NC2=C1N=CN2[C@@H]1O[C@H](COP(=O)([O-])OP(=O)([O-])[O-])[C@@H](O)[C@H]1O
- [L-Asp(4-L-Arg)]n+1 (MNXM726273; sabiorkM:28814)
- phosphate (MNXM9; chebi:43474), HO4P, charge -2, SMILES [H]OP(=O)([O-])[O-]
EC numbers: 6.3.2.30 (cyanophycin synthase (L-arginine-adding))

The same reaction in each source database:
- SABIO-RK 13435: ATP + L-Arginine + [L-Asp(4-L-Arg)]n-L-Asp = ADP + Phosphate + [L-Asp(4-L-Arg)]n+1
